EC 2.6.1.100: L-glutamine:2-deoxy-scyllo-inosose aminotransferase

Reaction catalysed:
- 2-deoxy-L-scyllo-inosose + L-glutamine = 2-deoxy-scyllo-inosamine + 2-oxoglutaramate
Comments:
- Involved in the biosynthetic pathways of several clinically important aminocyclitol antibiotics, including kanamycin, butirosin, neomycin and ribostamycin.
- Also catalyzes EC 2.6.1.101.
Class: Transferases (EC 2.-.-.-) > Transferring nitrogenous groups (EC 2.6.-.-) > Transaminases (EC 2.6.1.-)
Rhea reactions: 2-deoxy-L-scyllo-inosose + L-glutamine = 2-deoxy-scyllo-inosamine + 2-oxoglutaramate (RHEA:34147)
Cofactors recorded on its proteins: pyridoxal 5'-phosphate (8)
Pathways recorded on its proteins:
- Metabolic intermediate biosynthesis; 2-deoxystreptamine biosynthesis; 2-deoxystreptamine from D-glucose 6-phosphate (12)
- Antibiotic biosynthesis; gentamicin biosynthesis (1)
- Antibiotic biosynthesis; butirosin biosynthesis (1)
- Antibiotic biosynthesis; paromomycin biosynthesis (1)
- Antibiotic biosynthesis; neomycin biosynthesis (1)
- Antibiotic biosynthesis; kanamycin biosynthesis (1)
- Antibiotic biosynthesis; lividomycin biosynthesis (1)
- Antibiotic biosynthesis; ribostamycin biosynthesis (1)
- Antibiotic biosynthesis; tobramycin biosynthesis (1)

Swiss-Prot proteins (8 in 8 organisms):
- Micromonospora echinospora (Micromonospora purpurea): gntA (Q6QVU4)
- Niallia circulans (Bacillus circulans): btrR (Q8G8Y2)
- Streptoalloteichus tenebrarius (strain ATCC 17920 / DSM 40477 / JCM 4838 / CBS 697.72 / NBRC 16177 / NCIMB 11028 / NRRL B-12390 / A12253. 1 / ISP 5477) (Streptomyces tenebrarius): tbmB (Q2MF17)
- Streptomyces fradiae (Streptomyces roseoflavus): neoB (Q53U20)
- Streptomyces kanamyceticus: kanB (Q6L739)
- Streptomyces lividus: livS (Q2MF71)
- Streptomyces paromomycinus (Streptomyces rimosus subsp. paromomycinus): parS (Q2MFP2)
- Streptomyces ribosidificus: rbmB (Q4R0W2)
